Hur1p involved in NHEJ and homologous recombination
Organism: Saccharomyces cerevisiae S288C
Type: Gene Ontology causal activity model

Activities:
1. activity of HUR1 [GO_REF:0000015]
   part of: double-strand break repair via nonhomologous end joining [PMID 28987344]

2. activity of HUR1 [GO_REF:0000015]
   part of: homologous recombination [PMID 28987344]

Gene products: HUR1